ZBBX (Homo sapiens): relations recorded in Comparative Toxicogenomics Database
This database curates links between chemicals and genes. Its gene-to-gene pairs are inferred by rule, often only because both genes are linked to the same chemical, so the cited papers may not show a direct effect.

ZBBX has its expression controlled by NOG [PMID 27188386]; PPARA [PMID 19710929].
ZBBX is affected by Aflatoxin B2 alpha [PMID 30157460]; Arsenic Trioxide [PMID 26705709]; Zinc deficiency [PMID 18356318]; aflatoxin B1 [PMID 27153756]; benzo[a]pyrene [PMID 27901495, 30157460]; benzo[e]pyrene [PMID 30157460]; dorsomorphin [PMID 27188386]; methapyrilene [PMID 30157460]; pirinixic acid [PMID 19710929]; sodium arsenite [PMID 28589171]; triclosan [PMID 34523531]; valproic acid [PMID 23179753, 26272509, 27188386].